Reaction: dopamine [side 1] + 2 Na(+) [side 1] = dopamine [side 2] + 2 Na(+) [side 2]
Mass and charge balanced. Transport between compartments.
Compounds:
- dopamine (MNXM205; chebi:59905), C8H12NO2, charge 1, SMILES [NH3+]CCC1=CC=C(O)C(O)=C1
- Na(+) (MNXM27; chebi:29101), Na, charge 1, SMILES [Na+]

The same reaction in each source database:
- BiGG: 2 Sodium [cytosol] + Dopamine [cytosol] = Dopamine [extracellular] + 2 Sodium [extracellular]
- VMH: 2 Sodium [extracellular] + Dopamine [extracellular] => 2 Sodium [cytosol] + Dopamine [cytosol]

Names: DOPAt4 LPAREN 2 RPAREN r

Source identifiers: BiGG DOPAt4_2_r, VMH DOPAt4_2_r
MetaNetX MNXR97757
